Reaction: perillic acid:CoA ligase (AMP-forming)
KEGG reaction R06368

Equation:
Perillic acid + CoA + ATP <=> Perillyl-CoA + H2O + AMP + Diphosphate

Compounds:
  H2O (C00001, H2O)
  ATP (C00002, C10H16N5O13P3)
  CoA (C00010, C21H36N7O16P3S)
  Diphosphate (C00013, H4P2O7)
  AMP (C00020, C10H14N5O7P)
  Perillic acid (C11924, C10H14O2)
  Perillyl-CoA (C11929, C31H48N7O17P3S)

Substrate-product pairs:
  CoA / Perillyl-CoA (RC00004)
  Perillic acid / Perillyl-CoA (RC00280)

Pathways:
  Limonene degradation (map00903)

Enzymes:
  (EC 6.2.1.-)

Comment:
  perillyl-CoA synthetase
  see R06367
